Relations of Homo sapiens N-[(R)-pantothenoyl]-L-cysteinate in Recon X, through Pathway Commons
Pathway Commons derived these pairs by rule from the database's reactions. Any PMIDs belong to those reactions, and may not test the pair.

N-[(R)-pantothenoyl]-L-cysteinate is produced from N-[(R)-4-phosphonatopantothenoyl]-L-cysteinate(3-) [PMID 10625688, 13630913, 15105273, 15659606, 16040613]; pantetheine [PMID 13163064].
N-[(R)-pantothenoyl]-L-cysteinate is used to produce N-[(R)-4-phosphonatopantothenoyl]-L-cysteinate(3-) [PMID 10625688, 13630913, 15105273, 15659606, 16040613]; pantetheine [PMID 13163064].